Delineating the Role of Mitophagy Inducers for Alzheimer Disease Patients
Delineating the Role of Mitophagy Inducers for Alzheimer Disease Patients. Wen-Wen Wang, et al. Aging Dis. 2021 Jun;12(3):852-867. PMC8139196, F2

Mechanisms on how mitophagy links to AD: Molecular pathways of mitophagy, including PINK1-Parkin-dependent or -independent pathway. Defective mitophagy results in accumulation of Aβ deposits, neurofibrillary tangles, neuroinflammation, synaptic dysfunction and impair DNA repair ability through multiple molecular mechanisms, all of which contribute to AD pathogenesis. Moreover, restoration of mitophagy by mitophagy inducers is likely to be crucial to against AD.

Possible Homo sapiens genes, matched automatically to the figure's text: TBK1, ULK1, DISC1, NLRP3, SIRT1, SIRT3, SIRT6, PARP1
Possible Mus musculus genes, matched automatically to the figure's text: Tbk1, Ulk1, Disc1, Nlrp3, Sirt1, Sirt3, Sirt6, Parp1
